A drug

## Properties
* Formula: C18H16N6O8S3. 2Na
* Exact mass: 585.9987
* Mol weight: 586.54

## Efficacy
* Antibacterial, Cell wall biosynthesis inhibitor

## Targets
* penicillin binding protein

## Pathways of the targets
* Peptidoglycan biosynthesis (ko00550)

## Interactions
* Drug interaction

## Class
* Antibacterial
* DG01710  beta-Lactam antibiotic
* DG01714  Cephalosporin skeleton group
* DG01488  Cephem
* DG01775  Second-generation cephalosporin

This drug is Cefonicid sodium (USP).
KEGG drug D00912
Also called: Monocid (TN)

## Classification
* Anatomical Therapeutic Chemical (ATC) classification > J ANTIINFECTIVES FOR SYSTEMIC USE > J01 ANTIBACTERIALS FOR SYSTEMIC USE > J01D OTHER BETA-LACTAM ANTIBACTERIALS > J01DC Second-generation cephalosporins > J01DC06 Cefonicid
* Drug groups > Antibacterial > DG01710  beta-Lactam antibiotic > DG01714  Cephalosporin skeleton group > DG01488  Cephem > DG00562  Cefonicid
* Drug groups > Antibacterial > DG01775  Second-generation cephalosporin > DG00562  Cefonicid
* Antimicrobials > Antibacterials > Cell wall biosynthesis inhibitor, beta-lactam > Second-generation cephalosporin

## Comment
* Same as: C08105
* ATC code: J01DC06
* Chemical structure group: DG00562

## Cross-references
* CAS: 61270-78-8
* PubChem: 7847975
* LigandBox: D00912
* NIKKAJI: J18.084J
